MNXR110126: taxa-4,11-diene,hydrogen-donor:oxygen oxidoreductase (5alpha-hydroxylating)

Reaction: taxa-4(20),11-dien-5alpha-ol + [Oxidized NADPH---hemoprotein reductase] + H2O = taxa-4(5),11(12)-diene + [Reduced NADPH---hemoprotein reductase] + O2
Not balanced or not checked.
EC numbers: 1.14.14.176 (taxadiene 5alpha-hydroxylase)

The same reaction in each source database:
- KEGG R06306 (taxa-4,11-diene,hydrogen-donor:oxygen oxidoreductase (5alpha-hydroxylating)): Taxa-4(5),11(12)-diene + [Reduced NADPH---hemoprotein reductase] + Oxygen <=> Taxa-4(20),11(12)-dien-5alpha-ol + [Oxidized NADPH---hemoprotein reductase] + H2O
